PMT4, Pmt4p (Saccharomyces cerevisiae S288c)

Lipid-related gene in the LIPID MAPS Proteome Database (LMP007101). Gene ID 853608. UniProt P46971.

Synonyms: -
EC Number: 2.4.1.109 ;
KEGG pathways: Other types of O-glycan biosynthesis
GO function: dolichyl-phosphate-mannose-protein mannosyltransferase activity (IDA); identical protein binding (IPI)
GO process: protein O-linked glycosylation (IMP); protein O-linked mannosylation (IMP); regulation of endoplasmic reticulum unfolded protein response (IGI)
GO component: dolichyl-phosphate-mannose-protein mannosyltransferase Pmt4p homodimer complex (IPI); integral component of membrane (IEA)
Domains: Glycosyl transferase, family 39; Glycosyltransferase 39 like; MIR_motif